Fatty acid beta-oxidation in Drosophila melanogaster (Fruit fly)

Class: Lipid metabolism

Member: Peroxisomal multifunctional enzyme type 2, gene Mfe2, UniProt Q9VXJ0, EC 1.1.1.n12, 4.2.1.119
  a (3R)-3-hydroxyacyl-CoA + NAD(+) = a 3-oxoacyl-CoA + NADH + H(+) [RHEA:32711] PMID:21320074
  a (3R)-3-hydroxyacyl-CoA = a (2E)-enoyl-CoA + H2O [RHEA:26526] PMID:21320074
  Location: Peroxisome
  Function: Bifunctional enzyme acting on the peroxisomal beta-oxidation pathway for fatty acids.
  Evidence for the pathway: by similarity
